POE-15
Homo sapiens, Comparative Toxicogenomics Database, MeSH C585980

Effects on cell and tissue processes:
- [POE-15 results in decreased cellular metabolic process] which results in increased adenylate kinase activity, in Caco-2 Cells, Extracellular Fluid (PMID 36028061)
- [POE-15 results in decreased cellular metabolic process] which results in increased adenylate kinase activity, in Hep G2 Cells, Extracellular Fluid (PMID 36028061)
- POE-15 results in decreased cellular metabolic process, in Caco-2 Cells (PMID 36028061)
- POE-15 results in decreased cellular metabolic process, in Hep G2 Cells (PMID 36028061)
- POE-15 results in increased necrotic cell death, in Caco-2 Cells (PMID 36028061)
- POE-15 results in increased necrotic cell death, in Hep G2 Cells (PMID 36028061)
